Lipopolysaccharide Biosynthesis Recycling in Escherichia coli UM146
Subsystem of iUMN146_1321, a genome-scale metabolic model of Escherichia coli UM146. It holds 2 reactions and 6 genes.

1. Phosphoethanolamine lipid IVa transport via vector periplasm to extracellular (ENLIPIDAt1ex)
   Periplasmic lipid A binding protein + 1' Phosphoethanolamin lipidIVa => 1' Phosphoethanolamin lipidIVa  (periplasm)
   Genes: (UM146_00375 and UM146_21565 and UM146_21570) or (UM146_00375 and UM146_21565 and UM146_21570 and UM146_00385)

2. Phosphoethanolamine lipid IVa transport via vector periplasm to extracellular (ENLIPIDAt2ex)
   1' Phosphoethanolamin lipidIVa [periplasm] => Periplasmic lipid A binding protein [periplasm] + 1' Phosphoethanolamin lipidIVa [extracellular space]
   Genes: UM146_23065 and UM146_14310